A biochemical reaction

Equation
11alpha-Hydroxy-9,15-dioxoprostanoate + NAD+ <=> (13E)-11alpha-Hydroxy-9,15-dioxoprost-13-enoate + NADH + H+

Compounds
NAD+ (C00003, C21H28N7O14P2)
NADH (C00004, C21H29N7O14P2)
H+ (C00080, H)
(13E)-11alpha-Hydroxy-9,15-dioxoprost-13-enoate (C04654, C20H32O5)
11alpha-Hydroxy-9,15-dioxoprostanoate (C22454, C20H34O5)

Substrate-product pairs
(13E)-11alpha-Hydroxy-9,15-dioxoprost-13-enoate / 11alpha-Hydroxy-9,15-dioxoprostanoate (RC01944)

The reaction described above: 11alpha-hydroxy-9,15-dioxoprostanoate:NAD+ Delta13-oxidoreductase
KEGG reaction R13041

Enzymes
13,14-dehydro-15-oxoprostaglandin 13-reductase (EC 1.3.1.48)

Orthologs
prostaglandin reductase 3 (PTGR3, ZADH2, K07119): human PTGR3
prostaglandin reductase 1 (PTGR1, LTB4DH, K13948): human PTGR1
prostaglandin reductase 2 (PTGR2, ZADH1, K13949): human PTGR2
